3-Oxo-5alpha-steroid
KEGG compound C02940

## Properties
- Formula: C19H30O
- Exact mass: 274.2297
- Mol weight: 274.4409

## Reactions
- 3-Oxo-5alpha-steroid + Acceptor <=> 3-Oxo-Delta4-steroid + Reduced acceptor (R02643, EC 1.3.99.5)
- 3-Oxo-5alpha-steroid + NADP+ <=> 3-Oxo-Delta4-steroid + NADPH + H+ (R13214, EC 1.3.1.22)

## Cross-references
- PubChem: 5859
- ChEBI: 13601
- PDB-CCD: NQ8[PDBj]
- NIKKAJI: J80.101A
